Reaction: 2,3-dioxo-L-gulonate = 2-carboxy-L-lyxonolactone
Mass and charge balanced.
Compounds:
- 2,3-dioxo-L-gulonate (MNXM741619; chebi:57441), C6H7O7, charge -1, SMILES O=C([O-])C(=O)C(=O)[C@H](O)[C@@H](O)CO
- 2-carboxy-L-lyxonolactone (MNXM9798; chebi:189412), C6H7O7, charge -1, SMILES O=C([O-])C1(O)C(=O)O[C@@H](CO)[C@H]1O

The same reaction in each source database:
- MetaCyc: 2,3-didehydro-L-gulonate => 2-carboxy-L-lyxonolactone
- Rhea: 2,3-dioxo-L-gulonate = 2-carboxy-L-lyxonolactone
- ModelSEED: 2,3-Dioxo-L-gulonate = 2-carboxy-L-xylonolactone

Names: RXN-12870.c

Source identifiers: MetaCyc RXN-12870, Rhea 70323, ModelSEED rxn23218
MetaNetX MNXR117780
